Text mining of the figure suggests these Homo sapiens genes: GNRHR, NAV3, CTNNB1

Caption: Proposed GnRH-analog effect on NAV3 and resultant effect on leiomyoma development. It has prior been established that in a typical leiomyoma cell, GnRHR related pathway signaling is upregulated. This results in activated b-catenin contributing to tumor growth. Additionally, activated GnRHR pathways in the leiomyoma include upregulation of T cell factors which increase inflammation and also contribute to fibroid volume. With GnRH analog treatment GnRH receptors become downregulated, resulting in decreased GnRHR-mediated processes. We discovered that GnRH analogs increase NAV3 expression in fibroids. Based on NAV3 functioning in other tissues, the increase in NAV3 may affect the GnRHR pathway signaling through the mechanism of a feedback loop, ultimately resulting in decreased GnRHR-mediated tumor growth. It is currently unknown if NAV3 is a byproduct of GnRHR pathway signaling or if it is a mediator. Currently, the most commonly accepted mechanism of action of GnRH analogs on leiomyoma is through the pituitary-mediated decrease in estrogen and progesterone. This represents the canonical or known pathway. Our results highlight the potential hormone-independent mechanisms, for how GnRH analogs decrease fibroid volume, by downregulated GnRHR pathways which may be mediated by an increase in NAV3, (non-canonical pathway)
Paper: NAV3, a Tumor Suppressor Gene, Is Decreased in Uterine Leiomyoma Tissue and Cells. Jasmine M. Aly, et al. Reprod Sci. 2020 Mar;27(3):925-934. PMC7539815, F4
Pathway figure: Proposed GnRH-analog effect on NAV3 and resultant effect on leiomyoma development
